Automatic matches of the figure's words to Homo sapiens gene names (unchecked): MMP2, EGFR, MMP28, EGF, PLCB2, MMP14, PLCB4, P4HB, MMP1, MMP7, PLCB1, MMP27, MMP25, MMP20, MMP10, MAPK1, PLCB3, MMP13, MMP19, MMP15, MMP17, MMP3, MMP12, MAPK3, MMP8, MMP9, MMP24, MMP21, MMP23B, MMP16, MMP11

Caption: . Schematic of cellular response to injury and trinucleotides.
Paper: Injury and Nucleotides Induce Phosphorylation of Epidermal Growth Factor Receptor: MMP and HB-EGF Dependent Pathway. Ilene Boucher, et al. Exp Eye Res. ;85(1):130-141. PMC2577227, Fig.7
Pathway figure: Injury and Nucleotides Induce Phosphorylation of Epidermal Growth Factor Receptor: MMP and HB-EGF Dependent Pathway
